Glyoxylate and dicarboxylate metabolism in Acetobacter fabarum
Subsystem of Ankrah2021 - Genome scale metabolic model of Drosophila gut microbe Acetobacter fabarum (BioModels MODEL2002040002), a genome-scale metabolic model of Acetobacter fabarum. It holds 11 reactions and 12 genes.

1. Phosphoglycolate phosphatase, EC 3.1.3.18
   2-Phosphoglycolate + H2O => Glycolate + Phosphate  (cytoplasm)
   Genes: HK20_11160

2. Glycolate oxidase, EC 1.1.3.15
   Glycolate + Ubiquinone-8 => Glyoxylate + Ubiquinol-8  (cytoplasm)
   Genes: HK20_00535 and HK20_00540 and HK20_00545

3. Glycolate dehydrogenase (NADP), EC 1.1.1.79, 1.1.1.26, 1.1.1.81
   Glyoxylate + H+ + Nicotinamide adenine dinucleotide phosphate - reduced => Glycolate + Nicotinamide adenine dinucleotide phosphate  (cytoplasm)
   Genes: HK20_10760

4. Glycolate oxidase, EC 1.1.3.15
   Glycolate + Menaquinone 8 => Glyoxylate + Menaquinol 8  (cytoplasm)
   Genes: HK20_00535 and HK20_00540 and HK20_00545

5. Glycolate dehydrogenase (NAD), EC 1.1.1.79, 1.1.1.26, 1.1.1.81
   Glyoxylate + H+ + Nicotinamide adenine dinucleotide - reduced => Glycolate + Nicotinamide adenine dinucleotide  (cytoplasm)
   Genes: HK20_10760

6. Glycolate oxidase, EC 1.1.3.15
   2-Demethylmenaquinone 8 + Glycolate => 2-Demethylmenaquinol 8 + Glyoxylate  (cytoplasm)
   Genes: HK20_00535 and HK20_00540 and HK20_00545

7. Tartronate semialdehyde reductase, EC 1.1.1.60
   (R)-Glycerate + Nicotinamide adenine dinucleotide <=> 2-Hydroxy-3-oxopropanoate + H+ + Nicotinamide adenine dinucleotide - reduced  (cytoplasm)
   Genes: HK20_11745 or HK20_04885

8. TRSARry, EC 1.1.1.60
   (R)-Glycerate + Nicotinamide adenine dinucleotide phosphate <=> 2-Hydroxy-3-oxopropanoate + H+ + Nicotinamide adenine dinucleotide phosphate - reduced  (cytoplasm)
   Genes: HK20_11745 or HK20_04885

9. Formate dehydrogenase, EC 1.17.1.9
   Formate + Nicotinamide adenine dinucleotide => CO2 + Nicotinamide adenine dinucleotide - reduced  (cytoplasm)
   Genes: HK20_01855 or (HK20_01880 and HK20_01885 and HK20_01890)

10. Formate dehydrogenase (quinone-8: 2 protons), EC 1.17.1.9
   Formate [cytoplasm] + 3 H+ [cytoplasm] + Ubiquinone-8 [cytoplasm] => CO2 [cytoplasm] + 2 H+ [extracellular] + Ubiquinol-8 [cytoplasm]
   Genes: HK20_01855 or (HK20_01880 and HK20_01885 and HK20_01890)

11. Glycolaldehyde dehydrogenase, EC 1.2.1.21
   Glycolaldehyde + H2O + Nicotinamide adenine dinucleotide => Glycolate + 2 H+ + Nicotinamide adenine dinucleotide - reduced  (cytoplasm)
   Genes: HK20_04755

Genes: HK20_10760, HK20_11160, HK20_11745, HK20_04885, HK20_01855, HK20_01880, HK20_01885, HK20_01890, HK20_04755, HK20_00535, HK20_00540, HK20_00545